Reaction: N-acetyl-alpha-D-muramoyl-L-alanine (MNXM1102122) + H2O (WATER) = L-alanine (MNXM1105732) + H(+) (MNXM1) + N-acetyl-D-muramate (MNXM732758)
Mass and charge balanced.
Compounds:
- N-acetyl-alpha-D-muramoyl-L-alanine (MNXM1102122; chebi:28920), C14H24N2O9, charge 0, SMILES CC(=O)N[C@@H]1[C@@H](O[C@H](C)C(=O)N[C@@H](C)C(=O)O)[C@H](O)[C@@H](CO)O[C@@H]1O
- H2O (WATER; mnx:WATER), H2O, charge 0, SMILES [H]O[H]
- L-alanine (MNXM1105732; chebi:57972), C3H7NO2, charge 0, SMILES C[C@H]([NH3+])C(=O)[O-]
- H(+) (MNXM1; mnx:PROTON), H, charge 1, SMILES [H+]
- N-acetyl-D-muramate (MNXM732758; chebi:28881), C11H18NO8, charge -1, SMILES CC(=O)N[C@H]1C(O)O[C@H](CO)[C@@H](O)[C@@H]1O[C@H](C)C(=O)[O-]

The same reaction in each source database:
- MetaCyc: N-acetyl-alpha-D-muramoyl-L-alanine + H2O => N-acetyl-D-muramate + L-alanine
- Rhea: N-acetyl-D-muramoyl-L-alanine + H2O = N-acetyl-D-muramate + L-alanine
- ModelSEED: H2O + N-acetyl-alpha-D-muramoyl-L-alanine(1-) = L-Alanine + N-Acetylmuramate
- VMH: Water + N-Acetylmuramoyl-Ala => L-alanine + N-Acetylmuramate

Names: N-acetylmuramoyl-L-alanine amidase
EC numbers: 3.5.1.28 (N-acetylmuramoyl-L-alanine amidase)
Source identifiers: MetaCyc RXN-14267, Rhea 31083, ModelSEED rxn41790, VMH HMR_9529
MetaNetX MNXR118592
